Automatic matches of the figure's words to Homo sapiens gene names (unchecked): TP53, PCNA, INPP5D, EBPL, AKT2, AKT3, AKT1

Caption: Schematic diagram of proposed signaling pathway of 8-Cl-Ado-regulated PCNA transcription through miR-155 and Ebp1 protein.
Paper: 8-Chloro-Adenosine Activity in FLT3-ITD Acute Myeloid Leukemia. Ralf Buettner, et al. J Cell Physiol. :10.1002/jcp.28294. PMC6697246, F6
Pathway figure: Proposed signaling pathway of 8-Cl-Ado-regulated PCNA transcription through miR-155 and Ebp1 protein
